superpathway of glyoxylate cycle and fatty acid degradation (MetaCyc pathway)

26 reactions in ModelSEED biochemistry, ordered through shared intermediates.

1. NAD + L-Malate <=> NADH + Oxaloacetate + H+
  (S)-malate:NAD+ oxidoreductase, rxn00248; EC 1.1.1.299, 1.1.1.37; dG'0 5.6 +/- 1.1 kcal/mol (openTECR)
2. ATP + Oxaloacetate <=> ADP + CO2 + Phosphoenolpyruvate
  ATP:oxaloacetate carboxy-lyase (transphosphorylating;phosphoenolpyruvate-forming), rxn00247; EC 4.1.1.49
3. CoA + H+ + Citrate <=> H2O + Acetyl-CoA + Oxaloacetate
  acetyl-CoA:oxaloacetate C-acetyltransferase (thioester-hydrolysing), rxn00256; EC 2.3.3.1, 2.3.3.16, 2.3.3.3, 4.1.3.7; dG'0 8.6 +/- 0.5 kcal/mol (openTECR)
4. Acetyl-CoA + Saturated-Fatty-Acyl-CoA <=> CoA + 3-KETOACYL-COA
  3-ketothiolase, rxn19961; EC 2.3.1.16
5. CoA + H+ + L-Malate <=> H2O + Acetyl-CoA + Glyoxalate
  acetyl-CoA:glyoxylate C-acetyltransferase (thioester-hydrolysing, carboxymethyl-forming), rxn00330; EC 2.3.3.9, 4.1.3.2; dG'0 8.1 +/- 0.5 kcal/mol (eQuilibrator)
6. D-threo-Isocitric acid <=> Succinate + Glyoxalate
  isocitrate glyoxylate-lyase (succinate-forming), rxn15045; EC 4.1.3.1; dG'0 2.9 +/- 1.0 kcal/mol (openTECR)
7. L-Malate <=> H2O + Fumarate
  (S)-malate hydro-lyase (fumarate-forming), rxn00799; EC 4.2.1.2; dG'0 0.9 +/- 0.1 kcal/mol (openTECR)
8. Citrate <=> H2O + cis-Aconitate
  citrate hydro-lyase (cis-aconitate-forming), rxn00974; EC 4.2.1.3, 4.2.1.4; dG'0 1.8 +/- 0.1 kcal/mol (openTECR)
9. D-threo-Isocitric acid <=> H2O + cis-Aconitate
  isocitrate hydro-lyase (cis-aconitate-forming), rxn15280; EC 4.2.1.3; dG'0 0.4 +/- 0.1 kcal/mol (openTECR)
10. O2 + strcoa => H2O2 + (2E)-Octadecenoyl-CoA
  acyl-CoA oxidase, rxn09475; EC 1.3.3.6
11. O2 + Palmitoyl-CoA => H2O2 + (2E)-Hexadecenoyl-CoA
  acyl-CoA oxidase, rxn09476; EC 1.3.3.6
12. O2 + Myristoyl-CoA => H2O2 + (2E)-Tetradecenoyl-CoA
  acyl-CoA oxidase, rxn09477; EC 1.3.3.6
13. O2 + Lauroyl-CoA => H2O2 + (2E)-Dodecenoyl-CoA
  acyl-CoA oxidase, rxn09478; EC 1.3.3.6
14. O2 + Decanoyl-CoA => H2O2 + (2E)-Decenoyl-CoA
  acyl-CoA oxidase, rxn09479; EC 1.3.3.6
15. NAD + L-3-HYDROXYACYL-COA <=> NADH + H+ + 3-KETOACYL-COA
  LCHAD, rxn16867; EC 1.1.1.211, 1.1.1.35
16. O2 + Octanoyl-CoA => H2O2 + (2E)-Octenoyl-CoA
  RXN-12669.c, rxn19050; EC 1.3.3.6
17. ATP + CoA + CPD66-39 <=> PPi + AMP + Saturated-Fatty-Acyl-CoA
  2,3,4-saturated fatty acyl-CoA synthetase, rxn19057; EC 6.2.1.3
18. O2 + Saturated-Fatty-Acyl-CoA <=> H2O2 + TRANS-D2-ENOYL-COA
  RXN-11026.c, rxn21320; EC 1.3.3.6
19. L-3-HYDROXYACYL-COA <=> H2O + TRANS-D2-ENOYL-COA
  long-chain enoyl coenzyme A hydratase, rxn19657; EC 4.2.1.150, 4.2.1.17, 4.2.1.74
20. O2 + Butyryl-CoA => H2O2 + Crotonyl-CoA
  acyl-CoA oxidase, rxn31221; EC 1.3.3.6
21. O2 + Hexanoyl-CoA => H2O2 + (2E)-Hexenoyl-CoA
  acyl-CoA oxidase, rxn31260; EC 1.3.3.6
22. O2 + Behenoyl-CoA => H2O2 + (2E)-docosenoyl-CoA
  acyl-CoA oxidase, rxn35686; EC 1.3.3.6
23. O2 + Lignoceroyl-CoA => H2O2 + (2E)-lignocerenoyl-CoA
  acyl-CoA oxidase, rxn35687; EC 1.3.3.6
24. O2 + Icosanoyl-CoA => H2O2 + (2E)-arachidoenoyl-CoA
  acyl-CoA oxidase, rxn35688; EC 1.3.3.6
25. O2 + cerotoyl-CoA => H2O2 + (2E)-cerotenoyl-CoA
  acyl-CoA oxidase, rxn35689; EC 1.3.3.6
26. Succinate + ETR-Quinones <=> Fumarate + ETR-Quinols
  unnamed reaction, rxn41717

Classes: Generation of Precursor Metabolite and Energy

Contains: fatty acid β-oxidation II (peroxisome); glyoxylate cycle